Hypothetical model for cross-talk of PI3K/AKT with HIV-1-induced STAT1 signaling
Cross-Talk Between STAT1 and PI3K/AKT Signaling in HIV-1-Induced Blood–Brain Barrier Dysfunction: Role of CCR5 and Implications for Viral Neuropathogenesis. Bo Yang, et al. J Neurosci Res. ;88(14):3090-3101. PMC4300945, F7

Hypothetical model for cross-talk of PI3K/AKT with HIV-1-induced STAT1 signaling. The arrows with solid lines indicate activation. Dotted line represents the classical JAK/STAT or PI3K pathway. Open arrows lines represent cross-talk between the PI3K and JAK/STAT pathways. The ⊥ symbol indicates an inhibition effect.
